MNXR201920: reaction in the MetaNetX namespace

Reaction: UTP [side 1] + UDP [side 2] = UTP [side 2] + UDP [side 1]
Mass and charge balanced. Transport between compartments.
Compounds:
- UTP (MNXM1101474; chebi:46398), C9H11N2O15P3, charge -4, SMILES O=C1C=CN([C@@H]2O[C@H](COP(=O)([O-])OP(=O)([O-])OP(=O)([O-])[O-])[C@@H](O)[C@H]2O)C(=O)N1
- UDP (MNXM1102128; chebi:58223), C9H11N2O12P2, charge -3, SMILES O=C1C=CN([C@@H]2O[C@H](COP(=O)([O-])OP(=O)([O-])[O-])[C@@H](O)[C@H]2O)C(=O)N1

The same reaction in each source database:
- Rhea 73515: UTP(in) + UDP(out) = UTP(out) + UDP(in)
